A KEGG ortholog group

Reactions catalysed:
  L-Aspartate + NAD+ <=> Iminoaspartate + NADH + H+ (R07410)

Pathways:
  Glyoxylate and dicarboxylate metabolism (map00630)
  Metabolic pathways (map01100)
  Microbial metabolism in diverse environments (map01120)

This ortholog is iminosuccinate reductase.
KEGG ortholog K28178
Symbol: bhcD
EC: 1.4.1.29
